Possible Homo sapiens genes, matched automatically to the figure's text: BDNF, ATF2, MEF2C, HDAC4, RUNX2

Caption: p38 MAPK signaling in chondrocytes. p38α is the predominant p38 member in chondrocytes. TGF-β and BMP activate p38α signaling through TAK1. CTGF and BNDF activate p38α signaling through unknown mechanisms. During terminal differentiation of chondrocytes, the level of reactive oxygen species (ROS) increases and induces p38α activation. p38α regulates ATF2 activity in resting/proliferating chondrocytes. Moreover, it regulates MEF2C, HDAC4 and RUNX2 in pre-hypertrophic and hypertrophic chondrocytes.
Paper: Focus on the p38 MAPK signaling pathway in bone development and maintenance. Cyril Thouverey, et al. Bonekey Rep. 2015;4:711. PMC4461888, F1
Pathway figure: p38 MAPK signaling in chondrocytes
